MNXR115192: [beta-adrenergic-receptor] kinase

Reaction: beta-Adrenergic receptor + ATP = a phosphorylated beta-adrenergic receptor + ADP
Not balanced or not checked.
Compounds:
- beta-Adrenergic receptor (MNXM16265; keggC:C01141), C4H6N2O3*2, charge 0, SMILES [*]NC(=O)[C@H](CO)NC([*])=O
- ATP (MNXM3; chebi:30616), C10H12N5O13P3, charge -4, SMILES NC1=NC=NC2=C1N=CN2[C@@H]1O[C@H](COP(=O)([O-])OP(=O)([O-])OP(=O)([O-])[O-])[C@@H](O)[C@H]1O
- a phosphorylated beta-adrenergic receptor (MNXM16266; metacycM:Beta-adrenergic-receptors-P)
- ADP (MNXM40333; chebi:456216), C10H12N5O10P2, charge -3, SMILES NC1=NC=NC2=C1N=CN2[C@@H]1O[C@H](COP(=O)([O-])OP(=O)([O-])[O-])[C@@H](O)[C@H]1O
EC numbers: 2.7.11.15 ([beta-adrenergic-receptor] kinase)

The same reaction in each source database:
- MetaCyc 2.7.11.15-RXN: ATP + a beta-adrenergic receptor = ADP + a phosphorylated beta-adrenergic receptor
